Phosphomevalonate kinase (PMVK, UniProt Q15126)

Organism: Homo sapiens
EC: 2.7.4.2

Reactions catalysed:
Adenosine triphosphate + Mevalonic acid-5P => Adenosine diphosphate + (R)-5-Diphosphomevalonic acid
Mevalonic acid-5P + Adenosine triphosphate => Adenosine diphosphate + (R)-Mevalonic acid-5-pyrophosphate
L-Histidine => Histamine + Carbon dioxide